MNXR134770: RXNBWI-7189.c

Reaction: gamma-carotene = (6'R)-beta,epsilon-carotene
Mass and charge balanced.
Compounds:
- gamma-carotene (MNXM1048; chebi:27740), C40H56, charge 0, SMILES CC(C)=CCC/C(C)=C/C=C/C(C)=C/C=C/C(C)=C/C=C/C=C(C)/C=C/C=C(C)/C=C/C1=C(C)CCCC1(C)C
- (6'R)-beta,epsilon-carotene (MNXM731660; chebi:35147), C40H56, charge 0, SMILES CC1=CCCC(C)(C)[C@H]1/C=C/C(C)=C/C=C/C(C)=C/C=C/C=C(C)/C=C/C=C(C)/C=C/C1=C(C)CCCC1(C)C
EC numbers: 5.5.1.18 (lycopene epsilon-cyclase)

The same reaction in each source database:
- ModelSEED rxn04774 (RXNBWI-7189.c): gamma-Carotene = alpha-Carotene
- ModelSEED rxn28896 (RXNBWI-7189.d): gamma-Carotene = alpha-Carotene
